Organism: Chaetomium globosum CBS 148.51

Genes, in cluster order
- ccdA (CHGG_10016; XP_001227943.1): major facilitator superfamily transporter CcdA
- ccdB (CHGG_10017; XP_001227944.1): hypothetical protein CcdB
- ccdC (CHGG_10018; XP_001227945.1): acyltransferase CcdC
- ccdD (CHGG_10019; XP_001227946.1): major facilitator superfamily transporter CcdD
- ccdE (CHGG_10020; XP_001227947.1): FAD-linked oxidoreductase CcdE
- ccdF (CHGG_10021; XP_001227948.1): FAD-dependent monooxygenase CcdF
- ccdG (CHGG_10022; XP_001227949.1): acetate lyase CcdG
- ccdH (CHGG_10023; XP_001227950.1): enoylreductase CcdH
- ccdI (CHGG_10024; XP_001227951.1): hypothetical protein CcdI
- ccdJ (CHGG_10025; XP_001227952.1): laccase CcdJ
- ccdK (CHGG_10026; XP_001227953.1): transcription factor CcdK
- ccdL (CHGG_10027; XP_001227954.1): polyketide synthase CcdL
- ccdM (CHGG_10028; XP_001227955.1): acetyltransferase CcdM
- ccdN (CHGG_10029; XP_001227956.1): short-chain dehydrogenase/reductase CcdN
- ccdO (CHGG_10030; XP_001227957.1): enoylreductase CcdO

References: PMID 40111931

The cluster makes cochliodone A (FunBGCs FBGC00795).